MNXR181512: alcohol dehydrogenase [NAD(P)+]

Reaction: (4R)-ipsdienol + NADP(+) = (S)-(-)-citronellal + NADPH
Not balanced or not checked.
Compounds:
- (4R)-ipsdienol (MNXM30116; chebi:84970), C10H16O, charge 0, SMILES C=CC(=C)C[C@@H](O)C=C(C)C
- NADP(+) (MNXM5; chebi:58349), C21H25N7O17P3, charge -3, SMILES NC(=O)C1=CC=C[N+]([C@@H]2O[C@H](COP(=O)([O-])OP(=O)([O-])OC[C@H]3O[C@@H](N4C=NC5=C4N=CN=C5N)[C@H](OP(=O)([O-])[O-])[C@@H]3O)[C@@H](O)[C@H]2O)=C1
- (S)-(-)-citronellal (MNXM6560; chebi:368), C10H18O, charge 0, SMILES CC(C)=CCC[C@H](C)CC=O
- NADPH (MNXM738702; chebi:57783), C21H26N7O17P3, charge -4, SMILES NC(=O)C1=CN([C@@H]2O[C@H](COP(=O)([O-])OP(=O)([O-])OC[C@H]3O[C@@H](N4C=NC5=C4N=CN=C5N)[C@H](OP(=O)([O-])[O-])[C@@H]3O)[C@@H](O)[C@H]2O)C=CC1
EC numbers: 1.1.1.71 (alcohol dehydrogenase [NAD(P)(+)])

The same reaction in each source database:
- ModelSEED rxn36186 (alcohol dehydrogenase [NAD(P)+]; ALCOHOL-DEHYDROGENASE-NADP+-RXN.c.metaexp.CPD-7986_CPD-8835_NADP_NADPH; alcohol dehydrogenase [NAD(P)]; alcohol:NAD(P)+ oxidoreductase; aldehyde reductase (NADPH/NADH); retinal reductase): NADP + 3 H+ + (+)-ipsdienol = NADPH + (S)-(-)-Citronellal
